Organism: Pseudomonas putida (Arthrobacter siderocapsulatus)

Sub-pathway: 2-amino-4-hydroxy-6-hydroxymethyl-7,8-dihydropteridine diphosphate from 7,8-dihydroneopterin triphosphate
Step 4 of 4: 2-amino-4-hydroxy-6-hydroxymethyldihydropteridine pyrophosphokinase, gene folK, UniProt O87790, EC 2.7.6.3
  6-hydroxymethyl-7,8-dihydropterin + ATP = (7,8-dihydropterin-6-yl)methyl diphosphate + AMP + H(+) [RHEA:11412]
  Function: Catalyzes the transfer of pyrophosphate from adenosine triphosphate (ATP) to 6-hydroxymethyl-7,8-dihydropterin, an enzymatic step in folate biosynthesis pathway.
  Evidence for the pathway: by similarity

Pathway: tetrahydrofolate biosynthesis (cofactor biosynthesis) in Pseudomonas putida (Arthrobacter siderocapsulatus).
